Pathway figure: Interactions between immunotherapy and targeted therapy
Paper: Immunotherapy meets targeted therapy: will this team end the war against cancer?. Daniela Morales-Espinosa, et al. Transl Lung Cancer Res. 2015 Dec;4(6):752-755. PMC4700229, F1
Text mining of the figure suggests these Homo sapiens genes: APC, EGFR, GRB2, MTOR

Caption: Interactions between immunotherapy and targeted therapy. T-cell activation is a consequence of two simultaneous processes, the expression of protein B7 and antigen presentation by antigen presenting cells (APCs) to T-cell receptor. Mitogen-activated protein kinase (MAPK) signaling pathway is responsible for differentiation, proliferation, and survival of the cells. Mutations on particular stages of the pathway lead to uncontrolled enhancements of these processes. The abrogation of the MAPK cascade causes cell death and the inhibition of activated T-cells occurs as a result of the expression of CTLA-4 and PD-1 receptor on T-cells’ surface. The combination of both theoretically improves treatment success.
